Probable imidazolonepropionase (gene AMDHD1, UniProt Q96NU7, HMDBP08674, locus 12q23.1); also called Amidohydrolase domain-containing protein 1

Organism: Homo sapiens
EC: 3.5.2.7
Location: Cytoplasmic
General function: Involved in hydrolase activity, acting on carbon-nitrogen (but not peptide) bonds, in cyclic amides
Domains: Amidohydro_3 (PF07969)

Reactions:
4-Imidazolone-5-propionic acid + Water = Formiminoglutamic acid (experimental data; R02288)

Associated metabolites:
Fe2+; Formiminoglutamic acid; 4-Imidazolone-5-propionic acid; Water; Hydrogen Ion

Pathways:
Histidine metabolism (SMP00044); Histidine metabolism (map00340); Histidinemia (SMP00191); L-histidine degradation into L-glutamate

Gene Ontology:
Biological process: histidine catabolic process to glutamate and formamide; histidine catabolic process to glutamate and formate; histidine catabolic process
Cellular component: cytosol
Component: cell part; intracellular part; cytoplasm
Function: hydrolase activity, acting on carbon-nitrogen (but not peptide) bonds, in cyclic amides; catalytic activity; hydrolase activity; hydrolase activity, acting on carbon-nitrogen (but not peptide) bonds
Molecular function: metal ion binding; imidazolonepropionase activity
Process: metabolic process; cellular metabolic process; cellular amino acid and derivative metabolic process; cellular amino acid metabolic process; glutamine family amino acid metabolic process; glutamate metabolic process; histidine catabolic process to glutamate and formamide

References:
PMID 14702039, PMID 15489334, PMID 16541075, PMID 15221005